Pathway: glycerophospholipid metabolism
Organism: Aromatoleum aromaticum (strain DSM 19018 / LMG 30748 / EbN1) (Azoarcus sp. (strain EbN1))

Class: Membrane lipid metabolism

Member: Glycerol-3-phosphate dehydrogenase [NAD(P)+], gene gpsA (AZOSEA05600), UniProt Q5P7M9, EC 1.1.1.94
  dihydroxyacetone phosphate + NADH + H(+) => sn-glycerol 3-phosphate + NAD(+) [RHEA:11092]
  dihydroxyacetone phosphate + NADPH + H(+) => sn-glycerol 3-phosphate + NADP(+) [RHEA:11096]
  Location: Cytoplasm
  Function: Catalyzes the reduction of the glycolytic intermediate dihydroxyacetone phosphate (DHAP) to sn-glycerol 3-phosphate (G3P), the key precursor for phospholipid synthesis.
  Evidence for the pathway: by sequence model
